Ecoli-GEM: Arginine and Proline Metabolism
Organism: Escherichia coli str. K-12 substr. MG1655
39 reactions and 41 genes.

reaction | equation | compartment | EC | gene rule | PMID
Acetylornithine deacetylase | N2-Acetyl-L-ornithine + H2O -> Acetate + Ornithine | cytosol | 3.5.1.16, 3.5.1.14 | argE | -
Ornithine carbamoyltransferase | Carbamoyl phosphate + Ornithine <-> L-Citrulline + H+ + Phosphate | cytosol | 2.1.3.3 | argI or argF | -
Argininosuccinate synthase | L-Aspartate + ATP + L-Citrulline -> AMP + N(omega)-(L-Arginino)succinate + H+ + Diphosphate | cytosol | 6.3.4.5 | argG | -
Argininosuccinate lyase | N(omega)-(L-Arginino)succinate <-> L-Arginine + Fumarate | cytosol | 4.3.2.1 | argH | -
Arginine decarboxylase | L-Arginine + H+ -> Agmatine + CO2 | cytosol | 4.1.1.19 | adiA | -
Agmatinase | Agmatine + H2O -> Putrescine + Urea | cytosol | 3.5.3.11 | speB | -
Putrescine Transaminase | 2-Oxoglutarate + Putrescine -> 4-Aminobutanal + L-Glutamate | cytosol | 2.6.1.29, 2.6.1.82 | patA | -
Aminobutyraldehyde dehydrogenase | 4-Aminobutanal + H2O + NAD+ -> 4-Aminobutanoate + 2 H+ + NADH | cytosol | 1.2.1.19, 1.2.1.3, 1.2.1.- | patD | -
4-aminobutyrate transaminase | 4-Aminobutanoate + 2-Oxoglutarate -> L-Glutamate + Succinic semialdehyde | cytosol | 2.6.1.19 | gabT or puuE | -
N-acetylglutamate synthase | Acetyl-CoA + L-Glutamate -> N-Acetyl-L-glutamate + CoA + H+ | cytosol | 2.3.1.1 | argA | -
Acetylglutamate kinase | N-Acetyl-L-glutamate + ATP -> N-Acetyl-L-glutamyl 5-phosphate + ADP | cytosol | 2.7.2.8 | argB | -
N-acetyl-g-glutamyl-phosphate reductase | N-Acetyl-L-glutamate 5-semialdehyde + NADP+ + Phosphate <-> N-Acetyl-L-glutamyl 5-phosphate + H+ + NADPH | cytosol | 1.2.1.38 | argC | -
Acetylornithine transaminase | N2-Acetyl-L-ornithine + 2-Oxoglutarate <-> N-Acetyl-L-glutamate 5-semialdehyde + L-Glutamate | cytosol | 2.6.1.11 | astC or argD or gabT or puuE | -
Glutamate 5-kinase | ATP + L-Glutamate -> ADP + L-Glutamate 5-phosphate | cytosol | 2.7.2.11 | proB | -
Glutamate-5-semialdehyde dehydrogenase | L-Glutamate 5-phosphate + H+ + NADPH -> L-Glutamate 5-semialdehyde + NADP+ + Phosphate | cytosol | 1.2.1.41 | proA | -
L-glutamate 5-semialdehyde dehydratase (spontaneous) | L-Glutamate 5-semialdehyde -> 1-Pyrroline-5-carboxylate + H2O + H+ | cytosol | - | none (spontaneous) | -
1-pyrroline-5-carboxylate dehydrogenase | 1-Pyrroline-5-carboxylate + 2 H2O + NAD+ -> L-Glutamate + H+ + NADH | cytosol | 1.5.1.12, 1.2.1.88 | putA | -
Pyrroline-5-carboxylate reductase | 1-Pyrroline-5-carboxylate + 2 H+ + NADPH -> NADP+ + L-Proline | cytosol | 1.5.1.2 | proC | -
Proline dehydrogenase (q8) | L-Proline + Ubiquinone-8 -> 1-Pyrroline-5-carboxylate + H+ + Ubiquinol-8 | cytosol | - | putA | -
Gamma-hydroxybutyrate dehydrogenase (NADH) | H+ + NADH + Succinic semialdehyde <-> Gamma-hydroxybutyrate + NAD+ | cytosol | 1.1.1.61 | yihU | -
Succinate-semialdehyde dehydrogenase (NAD) | H2O + NAD+ + Succinic semialdehyde -> 2 H+ + NADH + Succinate | cytosol | 1.2.1.16, 1.2.1.24 | sad | -
Succinate-semialdehyde dehydrogenase (NADP) | H2O + NADP+ + Succinic semialdehyde -> 2 H+ + NADPH + Succinate | cytosol | 1.2.1.79, 1.2.1.16 | sad or gabD | -
Spermidine synthase | S-Adenosylmethioninamine + Putrescine -> 5-Methylthioadenosine + H+ + Spermidine | cytosol | 2.5.1.16 | speE | -
Methylthioadenosine nucleosidase | 5-Methylthioadenosine + H2O -> 5-Methylthio-D-ribose + Adenine | cytosol | 3.2.2.9, 3.2.2.16 | mtn | -
Glutathionylspermidine synthetase | ATP + Reduced glutathione + Spermidine -> ADP + Glutathionylspermidine + H+ + Phosphate | cytosol | 6.3.1.8, 6.3.1.9 | gss | -
Glutathionylspermidine amidase | Glutathionylspermidine + H2O -> Reduced glutathione + Spermidine | cytosol | 3.5.1.-, 3.5.1.78 | gss | -
Spermidine acetyltransferase | Acetyl-CoA + Spermidine -> N1-Acetylspermidine + CoA + H+ | cytosol | 2.3.1.57 | speG | -
Spermidine acetyltransferase (N8) | Acetyl-CoA + Spermidine -> CoA + H+ + N8-Acetylspermidine | cytosol | 2.6.1.29, 2.3.1.57 | speG | -
Arginine succinyltransferase | L-Arginine + Succinyl-CoA -> CoA + H+ + N2-Succinyl-L-arginine | cytosol | 2.3.1.109 | astA | -
Succinylarginine dihydrolase | 2 H2O + 2 H+ + N2-Succinyl-L-arginine -> CO2 + 2 Ammonium + N2-Succinyl-L-ornithine | cytosol | 3.5.3.23 | astB | -
Succinylornithine transaminase | 2-Oxoglutarate + N2-Succinyl-L-ornithine -> L-Glutamate + N2-Succinyl-L-glutamate 5-semialdehyde | cytosol | 2.6.1.81 | astC | -
Succinylglutamic semialdehyde dehydrogenase | H2O + NAD+ + N2-Succinyl-L-glutamate 5-semialdehyde -> 2 H+ + NADH + N2-Succinyl-L-glutamate | cytosol | 1.2.1.71 | astD | -
Succinylglutamate desuccinylase | H2O + N2-Succinyl-L-glutamate -> L-Glutamate + Succinate | cytosol | 3.5.1.96 | astE | -
Ornithine Decarboxylase | H+ + Ornithine -> CO2 + Putrescine | cytosol | 4.1.1.17 | speC or speF | -
Adenosylmethionine decarboxylase | S-Adenosyl-L-methionine + H+ -> S-Adenosylmethioninamine + CO2 | cytosol | 4.1.1.50 | speD | -
Aminopropylcadaverine synthase | 1,5-Diaminopentane + S-Adenosylmethioninamine -> 5-Methylthioadenosine + H+ + N-3-aminopropyl-1,5-diaminopentane | cytosol | 2.5.1.16 | speE | -
Aminopeptidase (pro-gly) | H2O + L-Prolinylglycine -> Glycine + L-Proline | cytosol | - | pepB or pepN or pepA or pepD | -
Arginine decarboxylase | L-Arginine + H+ -> Agmatine + CO2 | periplasm | 4.1.1.19 | speA | -
Carbamoyl-phosphate synthase (glutamine-hydrolysing) | 2 ATP + L-Glutamine + H2O + Bicarbonate -> 2 ADP + Carbamoyl phosphate + L-Glutamate + 2 H+ + Phosphate | cytosol | 6.3.5.5 | carA and carB | -